SEED subsystem: Siderophore Staphylobactin

This SS encodes a genetic locus (sbn) involved in biosynthesis of the siderophore staphylobactin in S. aureus. Although this compound has not been structurally characterized yet, it’s involvement in virulence of S. aureus in a murine kidney abscess model has been clearly demonstrated (Dale et al., 2004). It was also shown, that the sbnABCDEFGHI genes comprise an operon, and that iron (via Fur) regulates its transcription (Dale et al., 2004). The functions of each gene product have not been determined yet. The involvement of the SirABC proteins in the staphylobactin import in S. aureus was shown experimentally (Dale, Sebulsky, and Heinrichs, 2004)

It was later suggested by (Challis GL. 2005), based on sequence similarity of the SbnE, SbnC, and SbnF genes with iucA, iucB, iucC respectively (controlling aerobactin biosynthesis in some virulent E. coli strain), that staphylobactin is related to a group of non-peptide siderophores, produced by nonribosomal peptide synthetases (NRPS)-independent mechanism. Siderophores in this group include aerobactin, rhizobactin 1021, achromobactin, vibrioferrin, alcaligin, and desferrioxamine E (reviewed by Challis, 2005). Such siderophores are assembled from alternating dicarboxylic acid and diamine or amino alcohol building blocks (which are nevertheless derived from amino acids) linked by amide or ester bonds (Challis GL. 2005)

References

1. S.E. Dale, A. Doherty-Kirby, G. Lajoie, and D.E. Heinrichs. 2004. Role of Siderophore Biosynthesis in Virulence of Staphylococcus aureus: Identification and Characterization of Genes Involved in Production of a Siderophore. Infection and Immunity 72: 29–37.

2. S.E. Dale, M.T. Sebulsky, and D.E. Heinrichs. 2004. Involvement of SirABC in Iron-Siderophore Import in Staphylococcus aureus J. Bact., 186(24):8356–8362

3. J. Heinrichs, L.E. Gatlin, C. Kunsch, G.H. Choi, and M.S. Hanson. 1999 Identification and characterization of SirA, an iron-regulated protein from Staphylococcus aureus J. Bact. 1436–1443

4. Challis GL. 2005. A widely distributed bacterial pathway for siderophore biosynthesis independent of nonribosomal peptide synthetases. Chembiochem, 6(4):601-11